MNXR203387: reaction in the MetaNetX namespace

Reaction: dimethylallyl phosphate (MNXM101100) + FMNH2 (MNXM1107623) = N(5)-dimethylallyl-FMNH2 (MNXM1411914) + phosphate (MNXM9)
Mass and charge balanced.
Compounds:
- dimethylallyl phosphate (MNXM101100; chebi:88052), C5H9O4P, charge -2, SMILES CC(C)=CCOP(=O)([O-])[O-]
- FMNH2 (MNXM1107623; chebi:57618), C17H21N4O9P, charge -2, SMILES CC1=C(C)C=C2C(=C1)NC1=C(NC(=O)NC1=O)N2C[C@H](O)[C@H](O)[C@H](O)COP(=O)([O-])[O-]
- N(5)-dimethylallyl-FMNH2 (MNXM1411914; chebi:231955), C22H29N4O9P, charge -2, SMILES CC(C)=CCN1C2=CC(C)=C(C)C=C2N(C[C@H](O)[C@H](O)[C@H](O)COP(=O)([O-])[O-])C2=C1C(=O)NC(=O)N2
- phosphate (MNXM9; chebi:43474), HO4P, charge -2, SMILES [H]OP(=O)([O-])[O-]

The same reaction in each source database:
- Rhea 81591: dimethylallyl phosphate + FMNH2 = N(5)-dimethylallyl-FMNH2 + phosphate
